Reaction: abieta-8,11,13-triene (MNXM11312) + [Reduced NADPH---hemoprotein reductase] (MNXM728239) + O2 (MNXM735438) = ferruginol (MNXM53319) + [Oxidized NADPH---hemoprotein reductase] (MNXM729103) + H2O (WATER)
Not balanced or not checked.
Compounds:
- abieta-8,11,13-triene (MNXM11312; chebi:86062), C20H30, charge 0, SMILES CC(C)C1=CC=C2C(=C1)CC[C@H]1C(C)(C)CCC[C@]21C
- [Reduced NADPH---hemoprotein reductase] (MNXM728239; keggC:C03024)
- O2 (MNXM735438; chebi:15379), O2, charge 0, SMILES O=O
- ferruginol (MNXM53319; chebi:78274), C20H30O, charge 0, SMILES CC(C)C1=C(O)C=C2C(=C1)CC[C@H]1C(C)(C)CCC[C@]21C
- [Oxidized NADPH---hemoprotein reductase] (MNXM729103; keggC:C03161)
- H2O (WATER; mnx:WATER), H2O, charge 0, SMILES [H]O[H]

The same reaction in each source database:
- KEGG: Abieta-8,11,13-triene + [Reduced NADPH---hemoprotein reductase] + Oxygen <=> Ferruginol + [Oxidized NADPH---hemoprotein reductase] + H2O

Names: abieta-8,11,13-triene,[reduced NADPH---hemoprotein reductase]:oxygen 12-oxidoreductase (ferruginol-forming); ferruginol synthase
EC numbers: 1.14.14.175 (ferruginol synthase)
Source identifiers: KEGG R12652
MetaNetX MNXR192754
